# MetJ regulon

Organism: Haemophilus parasuis SH0165
Source: RegPrecise 3
Regulator type: Transcription factor
Regulation mode: repressor
Size: 8 genes in 5 operons
Method: comparative genomics reconstruction; positions are relative to the first gene's start codon

Regulated operons:
Operon metN-metI-metQ-metQ
  Site: AGCAATCT-(0)-AGACGTCT at -61 (score 7.8)
  metN (HAPS_0448): Methionine ABC transporter ATP-binding protein
  metI (HAPS_0447): Methionine ABC transporter permease protein
  metQ (HAPS_0446): Methionine ABC transporter substrate-binding protein
  metQ (HAPS_0445): Methionine ABC transporter substrate-binding protein
Operon metX
  Sites: AGCCATTT-(0)-AAAAATCT at -123 (score 6.5); AGACGTTT-(0)-AGATGTCT at -107 (score 7.8)
  metX (HAPS_0134): Homoserine O-acetyltransferase (EC 2.3.1.31)
Operon metE
  Sites: AGCCATTT-(0)-AGACGGCT at -64 (score 7.6); AGACGGCT-(0)-AAACGTCT at -56 (score 7.3)
  metE (HAPS_1354): 5-methyltetrahydropteroyltriglutamate-- homocysteine S-methyltransferase
Operon metK
  Site: AGCCATCT-(0)-AGACGGAA at -161 (score 5.8)
  metK (HAPS_0500): S-adenosylmethionine synthetase (EC 2.5.1.6)
Operon metF
  Site: AGCCATCT-(0)-AAACGTCT at -86 (score 7.7)
  metF (HAPS_2275): 5,10-methylenetetrahydrofolate reductase (EC 1.5.1.20)

Biological process: Methionine metabolism; Methionine biosynthesis
Effector: S-adenosylmethionine
Regulator family: MetJ
Regulator locus tag: HAPS_2077
Regulog: MetJ - Pasteurellales
